Caption: A condensed scheme of glycerol metabolism in plants. Glycerol is phosphorylated to glycerol-3-phosphate (G3P) by glycerol kinase (GK; GLI1). G3P can also be generated by G3P dehydrogenase (G3Pdh) via the reduction of dihydroxyacetone phosphate (DHAP) in both the cytosol and the plastids (represented by the oval). G3P generated by this reaction can be transported between the cytosol and plastid stroma. In the plastids G3P is acylated with oleic acid (18:1) by the ACT1-encoded G3P acyltransferase. This ACT1-utilized 18:1 is derived from the stearoyl-acyl carrier protein (ACP)-desaturase (SSI2)-catalyzed desaturation of stearic acid (18:0). The 18:1-ACP generated by SSI2 either enters the prokaryotic lipid biosynthetic pathway through acylation of G3P, or is exported out of the plastids as a coenzyme A (CoA)-thioester to enter the eukaryotic lipid biosynthetic pathway. Other abbreviations used are: PA, phosphatidic acid; Lyso-PA, acyl-G3P; PG, phosphatidylglycerol; MGD, monogalactosyldiacylglycerol; DGD, digalactosyl-diacylglycerol; SL, sulfolipid; DAG, diacylglycerol; DHA, dihydroxyacetone; Gl-3-P, glyceraldehyde-3-phosphate; TCA, tricarboxylic acid cycle. Enzymes as abbreviated as: ACT1, G3P acyltransferase; SSI2, stearoyl acyl carrier protein desaturase; GK, glycerol kinase; G3Pdh, G3P dehydrogenase; TPI, triose phosphate isomerase; DHAK, dihydroxyacetone kinase; F1,6-A, fructose 1,6-biphosphate aldolase; PF6P-P, pyrophosphate fructose-6-phosphate phosphotransferase; G6P-I, glucose-6-phosphate isomerase.
Paper: The common metabolite glycerol-3-phosphate is a novel regulator of plant defense signaling. Srivathsa C Venugopal, et al. Plant Signal Behav. 2009 Aug;4(8):746-749. PMC2801388, F1
Pathway figure: A condensed scheme of glycerol metabolism in plants
